Relations of Homo sapiens CDKN2A-AS1 in Comparative Toxicogenomics Database, through Pathway Commons

CDKN2A-AS1 is affected by 4,4'-sulfonyldiphenol [PMID 31601247]; copper(II) sulfate [PMID 19549813]; fulvestrant [PMID 31601247].